GUSBP17 (Homo sapiens): relations recorded in Comparative Toxicogenomics Database

GUSBP17 is affected by N,N-diethyl-m-toluamide [PMID 28991164]; fipronil [PMID 28991164].